A drug

Properties:
- Component: Sofosbuvir, Velpatasvir, Voxilaprevir

Efficacy:
- Antiviral

Diseases:
- Chronic hepatitis C virus infection

Targets:
- HCV NS3/4A protease
- HCV NS5A
- HCV NS5B

Pathways of the targets:
- Viral genome structure (ko03230)
- Viral replication (ko03240)
- Hepatitis C (ko05160)

Class:
- Antiviral
- DG03198  Anti-HCV agent

The drug described above: Sofosbuvir, velpatasvir and voxilaprevir
KEGG drug D10900
Also called: Vosevi (TN)

Products:
- VOSEVI (Gilead Sciences)

Classification:
- Anatomical Therapeutic Chemical (ATC) classification > J ANTIINFECTIVES FOR SYSTEMIC USE > J05 ANTIVIRALS FOR SYSTEMIC USE > J05A DIRECT ACTING ANTIVIRALS > J05AP Antivirals for treatment of HCV infections > J05AP56 Sofosbuvir, velpatasvir and voxilaprevir
- USP drug classification > Antivirals > Anti-hepatitis C (HCV) Agents > Sofosbuvir/ Velpatasvir/ Voxilaprevir
- Drug groups > Antiviral > DG03198  Anti-HCV agent
- Drug classes > Antiviral > DG03198  Anti-HCV agent
- Antimicrobials > Antivirals > Polyprotein cleavage inhibitor > HCV NS3/4A inhibitor
- New drug approvals in the USA [br08319.html] > New molecular entities and new therapeutic biological products
- New drug approvals in Europe [br08329.html] > European public assessment reports (EPAR) authorised medicine
- New drug approvals in the USA, Europe and Japan [br08328.html] > Approval dates by FDA, EMA and PMDA

Comment:
- ATC code: J05AP56
- Product: D10900<US>

Cross-references:
- PubChem: 340650304
